# NagR regulon

Organism: Shewanella pealeana ATCC 700345
Source: RegPrecise 3
Regulator type: Transcription factor
Regulation mode: repressor
Size: 10 genes in 7 operons
Method: comparative genomics reconstruction; positions are relative to the first gene's start codon

Regulated operons:
Operon hex
  Site: AATGACAGCGTTGTCATC at -334 (score 6.4)
  hex (Spea_1100): Beta-hexosaminidase (EC 3.2.1.52)
Operon omp_nag-trpX
  Site: CATGACAGCGTTGTCATT at -77 (score 6.2)
  omp_nag (Spea_1097): N-acetylglucosamine-regulated TonB-dependent outer membrane receptor
  trpX (Spea_1098): Tryptophan halogenase
Operon sapC
  Site: ATTGACAACGTTGTCACT at -117 (score 6.1)
  sapC (Spea_1099): Peptide transport system permease protein sapC (TC 3.A.1.5.5)
Operon cbp2
  Site: TTTGACAGCGTTGTCATT at -39 (score 5.7)
  cbp2 (Spea_3159): putative chitn-binding protein, exported
Operon nagP
  Site: AATGACAGCGTTGTCTTT at -198 (score 6.1)
  nagP (Spea_1104): N-acetylglucosamine transporter, NagP
Operon nagB
  Site: AATGACAGCGTTGTCATT at -182 (score 6.4)
  nagB (Spea_0760): Glucosamine-6-phosphate deaminase (EC 3.5.99.6)
Operon nagK-nagA-nagX
  Site: AATGACAACGCTGTCATT at -123 (score 6.4)
  nagK (Spea_1101): N-acetylglucosamine kinase of eukaryotic type (EC 2.7.1.59)
  nagA (Spea_1102): N-acetylglucosamine-6-phosphate deacetylase (EC 3.5.1.25)
  nagX (Spea_1103): N-acetylglucosamine related transporter, NagX

Biological process: N-acetylglucosamine utilization
Effector: N-acetylglucosamine
Regulator family: LacI
Regulator locus tag: Spea_1096
Regulog: NagR - Shewanellaceae
